ENA1 (SGD:S000002447)
GO-CAM causal activity model. Organism: Saccharomyces cerevisiae S288C.

Annotated activities:
- ENA1 has P-type potassium transmembrane transporter activity [mutant phenotype: PMID 11932440]
- ENA1 has P-type sodium transporter activity [direct assay: PMID 9315618]
- ENA1 acts in sodium ion transport [genetic interaction: PMID 1657642]
- ENA1 acts in cellular response to glucose starvation [mutant phenotype: PMID 9383192]
- ENA1 acts in response to salt stress [genetic interaction: PMID 11457832]
- ENA1 acts in transmembrane transport [direct assay: PMID 9315618]
- ENA1 acts in potassium ion transport [mutant phenotype: PMID 11932440]
- ENA1 acts in hyperosmotic response [genetic interaction: PMID 8612770]
- ENA1 acts in response to pH [genetic interaction: PMID 12453218]
Other statements:
- ENA1 (located in cell periphery) [high throughput direct assay: PMID 26928762]
- ENA1 (located in fungal-type vacuole) [high throughput direct assay: PMID 26928762]
- ENA1 (located in plasma membrane) [high throughput direct assay: PMID 16622836]